CHMP4C: pathway-derived functional interactions
Reactome functional interaction network. Organism: Homo sapiens.

CHMP4C acts on [activation, same complex, shared input] RPS27A, UBA52, UBB, UBC.
CHMP4C acts on [activation] ARL13B, CETN1, CFTR, GABARAP, GABARAPL1, GABARAPL2, HBB, HDAC6, HSPA8, IFT88, MAP1LC3A, MAP1LC3B, MAP1LC3C, PARK7, PCNT, PLIN2, PLIN3, PPIA, RNASE1.
CHMP4C is acted on by [catalysis, same complex, same reaction, shared input] VPS4A.
CHMP4C is acted on by [catalysis, same complex, shared input] CHMP5, VPS4B, VTA1.
CHMP4C is functionally linked, without direction, to [same complex, same reaction, shared input] MVB12A, MVB12B, TSG101, UBAP1, VPS28, VPS37A, VPS37B, VPS37C, VPS37D.
CHMP4C is functionally linked, without direction, to [same complex, same reaction] CHMP1A.
CHMP4C is functionally linked, without direction, to [same complex, shared input] CC2D1B, CHMP2A, CHMP2B, CHMP3, CHMP6, CHMP7, IST1, LEMD2, NEDD4L, PDCD6IP, SNF8, SPAST, VPS25, VPS36.
CHMP4C is functionally linked, without direction, to [same reaction] BECN1, GSDMD, PIK3C3, PIK3R4, UVRAG.
CHMP4C is functionally linked, without direction, to [shared input] CHMP4A, CHMP4B.